Type: protein
Organism: Homo sapiens

Curated causal relations that act on it:
PSPN (Persephin) up-regulates [this protein] by binding.
  Evidence (PMID 11116144; Homo sapiens, neuron): Glial cell line-derived neurotrophic factor (gdnf) family ligands signal through receptor complex consisting of a glycosylphosphatidylinositol-linked gdnf family receptor (gfr) alpha subunit and the transmembrane receptor tyrosine kinase ret.

Regulated entity: GFRA4
Identifier: Q9GZZ7
Protein name: GDNF family receptor alpha-4